Pidd1-Pik3cd-Pik3r2 complex
Organism: Mus musculus
Source: CORUM 5.0

Subunits:
Pidd1
Pik3cd
Pik3r2